EC 4.1.1.18: lysine decarboxylase (BRENDA) (part 2 of 4)
Reaction: L-lysine = cadaverine + CO2

Protein in Selenomonas ruminantium: studied in [Kamio 1983, Takatsuka 1999b]; ldc (O50657) [Takatsuka 1999a, Takatsuka 2000, Sagong 2016, Sagong 2017]
Natural substrates and products in Selenomonas ruminantium: L-Lys -> ? (the enzyme is produced constitutively) [Kamio 1983]; L-Lys -> Cadaverine + CO2 (constitutive enzyme is involved in synthesis of cadaverine, which is an essential constituent of the peptidoglycan for normal cell growth) [Takatsuka 1999a]; L-lysine -> cadaverine + CO2 [Sagong 2016, Sagong 2017]
Substrates and products in Selenomonas ruminantium: L-Lys -> Cadaverine + CO2 [Kamio 1983, Takatsuka 1999a]; L-Orn -> Putrescine + CO2 [Takatsuka 1999a, Takatsuka 2000]; L-Lys -> Cadaverine + CO2 (the ratio of activity with L-Orn to activity with L-Lys is 0.69 in wild type enzyme, 1.0 in mutant enzyme A44V/G45T/V46P, 4.0 in mutant enzyme M50V/A52C/P54D/T55S, 0.64 in mutant enzyme M50V, 1.2 in mutant enzyme A52C, 1.8 in mutant enzyme P54D, 0.66 in mutant enzyme T55S, 1.9 in mutant enzyme M50V/A52C, 1.8 in mutant enzyme P54D/T55S, 2.6 in mutant enzyme A52C/P54D, 2.4 in mutant enzyme M50V/A52C/P54D and 2.7 in mutant enzyme A52C/P54D/T55S) [Takatsuka 1999b]; L-Orn -> Putrescine + CO2 (the ratio of activity with L-Orn to activity with L-Lys is 0.69 in wild type enzyme, 1.0 in mutant enzyme A44V/G45T/V46P, 4.o in mutant enzyme M50V/A52C/P54D/T55S, 0.64 in mutant enzyme M50V, 1.2 in mutant enzyme A52C, 1.8 in mutant enzyme P54D, 0.66 in mutant enzyme T55S, 1.9 in mutant enzyme M50V/A52C, 1.8 in mutant enzyme P54D/T55S, 2.6 in mutant enzyme A52C/P54D, 2.4 in mutant enzyme M50V/A52C/P54D and 2.7 in mutant enzyme A52C/P54D/T55S) [Takatsuka 1999b]; L-Lys -> Cadaverine + CO2 (the ratio of turnover number to Km-value obtained with L-Orn relative to that obtained with L-Lys as substrate is 0.83 for the wild-type enzyme) [Takatsuka 2000]; substrate and product binding structure and binding mode, overview. A shallow substrate-binding hole is formed at the interface between the sheet domains of two monomers. The epsilon-amino group of the cadaverine product seems to be stabilized by hydroxyl groups of residues Tyr290 and Ser356. Hydrophobic residues such as Tyr298 and Phe360 provide hydrophobicity for the stabilization of five methylene groups of cadaverine. Asp299 also aids the stabilization of hydrophobic parts of cadaverine. Residues Asp324 and Tyr352 are located in the vicinity of the epsilon-amino group of cadaverine [Sagong 2016]
Cofactors in Selenomonas ruminantium: pyridoxal 5'-phosphate [Takatsuka 1999a]; pyridoxal 5'-phosphate (PLP, binding structure and binding mode, overview. The PLP cofactor binds mainly to the pocket formed at the barrel domain, and the catalytic residue Lys51 interacts with the aldehyde group of the pyridoxal ring. The pyridine ring is stabilized by hydrogen bond between N1 of the ring and the acidic residue Glu255. The phosphate moiety of PLP is mainly stabilized by strong hydrogen bonds with the side-chains of His179, Ser182, and Tyr352, and the main chains of Gly219, Gly257, and Arg258 are also involved in the stabilization of the moiety) [Sagong 2016]; pyridoxal 5'-phosphate (PLP, binding structure and binding mode, overview. The highly flexible active site contributes to the low affinity for pyridoxal 5'-phosphate in SrLDC. The cofactor affinity is increased in enzyme mutant A225C/T302C due to introduction of an artificial disulfide bond) [Sagong 2017]
Inhibitors (-) in Selenomonas ruminantium: Urea [Kamio 1983]; DL-alpha-Difluoromethyllysine (competitive) [Takatsuka 1999a]; DL-alpha-difluoromethylornithine (competitive and irreversible) [Takatsuka 1999a]
Ki in Selenomonas ruminantium: 0.00525 mM for DL-alpha-difluoromethylornithine (pH 6.0, 40°C, reaction with L-Lys) [Takatsuka 1999a]; 0.0082 mM for DL-alpha-difluoromethylornithine (pH 6.0, 40°C, reaction with L-Orn) [Takatsuka 1999a]; 0.0175 mM for DL-alpha-Difluoromethyllysine (pH 6.0, 40°C, reaction with L-Lys) [Takatsuka 1999a]; 0.028 mM for DL-alpha-Difluoromethyllysine (pH 6.0, 40°C, reaction with L-Orn) [Takatsuka 1999a]
KM in Selenomonas ruminantium: 1.5 mM for L-Lys [Kamio 1983]; 0.63 mM for L-Lys (pH 6.0, 40°C) [Takatsuka 1999a]; 1.2 mM for L-Orn (pH 6.0, 40°C) [Takatsuka 1999a]; 0.96 mM for L-Orn (pH 6.0, 30°C, wild type enzyme) [Takatsuka 2000]; 0.98 mM for L-Orn (pH 6.0, 30°C, mutant enzyme A44V/G45T/V46P) [Takatsuka 2000]; 1.2 mM for L-Orn (pH 6.0, 30°C, mutant enzyme S322A) [Takatsuka 2000]; 1.3 mM for L-Orn (pH 6.0, 30°C, mutant enzyme A52C) [Takatsuka 2000]; 1.3 mM for L-Orn (pH 6.0, 30°C, mutant enzyme G319W) [Takatsuka 2000]; 1.5 mM for L-Orn (pH 6.0, 30°C, mutant enzyme S322T/I326L) [Takatsuka 2000]; 1.5 mM for L-Lys (pH 6.0, 30°C, wild-type enzyme) [Takatsuka 2000]; 1.6 mM for L-Orn (pH 6.0, 30°C, mutant enzyme A52C/P54D) [Takatsuka 2000]; 1.9 mM for L-Lys (pH 6.0, 30°C, mutant enzyme A52C) [Takatsuka 2000]; 2.1 mM for L-Orn (pH 6.0, 30°C, mutant enzyme P54D) [Takatsuka 2000]; 2.4 mM for L-Lys (pH 6.0, 30°C, mutant enzyme A52C/P54D) [Takatsuka 2000]; 3 mM for L-Lys (pH 6.0, 30°C, mutant enzyme A44V/G45T/V46P) [Takatsuka 2000]; 3.1 mM for L-Orn (pH 6.0, 30°C, mutant enzyme A44V/G45T/V46P/P54D) [Takatsuka 2000]; 3.3 mM for L-Orn (pH 6.0, 30°C, mutant enzyme A44V/G45T/V46P/P54D/S322T/I326L) [Takatsuka 2000]; 3.6 mM for L-Lys (pH 6.0, 30°C, mutant enzyme M50V/A52C/P54D/T55S) [Takatsuka 2000]; 4 mM for L-Orn (pH 6.0, 30°C, mutant enzyme A44V/G45T/V46P/P54D/S322A) [Takatsuka 2000]; 4 mM for L-Lys (pH 6.0, 30°C, mutant enzyme G319W) [Takatsuka 2000]; 4.5 mM for L-Orn (pH 6.0, 30°C, mutant enzyme M50V/A52C/P54D/T55S) [Takatsuka 2000]; 5.7 mM for L-Lys (pH 6.0, 30°C, mutant enzyme P54D) [Takatsuka 2000]; 6.7 mM for L-Lys (pH 6.0, 30°C, mutant enzyme S322A) [Takatsuka 2000]; 8 mM for L-Lys (pH 6.0, 30°C, mutant enzyme A44V/G45T/V46P/P54D) [Takatsuka 2000]; 17 mM for L-Lys (pH 6.0, 30°C, mutant enzyme S322T/I326L) [Takatsuka 2000]; 22 mM for L-Lys (pH 6.0, 30°C, mutant enzyme A44V/G45T/V46P/P54D/S322T/I326L) [Takatsuka 2000]; 270 mM for L-Lys (pH 6.0, 30°C, mutant enzyme A44V/G45T/V46P/P54D/S322A) [Takatsuka 2000]; kinetic analysis of wild-type and mutant enzymes [Sagong 2017]
kcat in Selenomonas ruminantium: 289.8 s-1 for L-Orn (pH 6.0, 40°C) [Takatsuka 1999a]; 636 s-1 for L-Lys (pH 6.0, 40°C) [Takatsuka 1999a]; 2.6 s-1 for L-Lys (pH 6.0, 30°C, mutant enzyme M50V/A52C/P54D/T55S) [Takatsuka 2000]; 3-6 s-1 for L-Orn (pH 6.0, 30°C, mutant enzyme A44V/G45T/V46P/P54D/S322T/I326L) [Takatsuka 2000]; 4.7 s-1 for L-Orn (pH 6.0, 30°C, mutant enzyme M50V/A52C/P54D/T55S) [Takatsuka 2000]; 4.8 s-1 for L-Orn (pH 6.0, 30°C, mutant enzyme A44V/G45T/V46P/P54D/S322A) [Takatsuka 2000]; 4.8 s-1 for L-Lys (pH 6.0, 30°C, mutant enzyme S322A) [Takatsuka 2000]; 5.5 s-1 for L-Lys (pH 6.0, 30°C, mutant enzyme A44V/G45T/V46P/P54D/S322A) [Takatsuka 2000]; 5.6 s-1 for L-Lys (pH 6.0, 30°C, mutant enzyme G319W) [Takatsuka 2000]; 6.8 s-1 for L-Lys (pH 6.0, 30°C, mutant enzyme A52C/P54D) [Takatsuka 2000]; 7 s-1 for L-Orn (pH 6.0, 30°C, mutant enzyme A52C) [Takatsuka 2000]; 7.2 s-1 for L-Orn (pH 6.0, 30°C, mutant enzyme A52C/P54D) [Takatsuka 2000]; 7.2 s-1 for L-Orn (pH 6.0, 30°C, mutant enzyme G319W) [Takatsuka 2000]; 8.4 s-1 for L-Orn (pH 6.0, 30°C, mutant enzyme A44V/G45T/V46P) [Takatsuka 2000]; 8.6 s-1 for L-Orn (pH 6.0, 30°C, wild type enzyme) [Takatsuka 2000]; 9.8 s-1 for L-Lys (pH 6.0, 30°C, mutant enzyme A44V/G45T/V46P/P54D) [Takatsuka 2000]; 10 s-1 for L-Lys (pH 6.0, 30°C, mutant enzyme A52C) [Takatsuka 2000]; 13 s-1 for L-Lys (pH 6.0, 30°C, mutant enzyme A44V/G45T/V46P) [Takatsuka 2000]; 13 s-1 for L-Orn (pH 6.0, 30°C, mutant enzyme P54D) [Takatsuka 2000]; 14 s-1 for L-Orn (pH 6.0, 30°C, mutant enzyme A44V/G45T/V46P/P54D) [Takatsuka 2000]; 16 s-1 for L-Lys (pH 6.0, 30°C, mutant enzyme P54D) [Takatsuka 2000]; 16 s-1 for L-Lys (pH 6.0, 30°C, wild-type enzyme) [Takatsuka 2000]; 19 s-1 for L-Lys (pH 6.0, 30°C, mutant enzyme A44V/G45T/V46P/P54D/S322T/I326L) [Takatsuka 2000]; 20 s-1 for L-Orn (pH 6.0, 30°C, mutant enzyme S322A) [Takatsuka 2000]; 21 s-1 for L-Lys (pH 6.0, 30°C, mutant enzyme S322T/I326L) [Takatsuka 2000]; 24 s-1 for L-Orn (pH 6.0, 30°C, mutant enzyme S322T/I326L) [Takatsuka 2000]
Specific activity in Selenomonas ruminantium: 5.95 µmol/min/mg [Kamio 1983]; 11.88 µmol/min/mg [Takatsuka 1999a]
Function in Selenomonas ruminantium: structure of enzyme SrLDC in complex with pyridoxal 5'-phosphate and cadaverine and binding mode of cofactor and substrate, overview [Sagong 2016]; evolution (Selenomonas ruminantium SrLDC shows much lower pyridoxal 5'-phosphate affinity than other pyridoxal 5'-phosphate-dependent enzymes. The highly flexible active site contributes to the low affinity for pyridoxal 5'-phosphate in SrLDC) [Sagong 2017]; due to the flexible pyridoxal 5'-phosphate binding site, the protein undergoes an open/closed conformational change at the PLP binding site depending on the pyridoxal 5'-phosphate binding. Especially, two loops located in the vicinity of the pyridoxal 5'-phosphate binding site, the pyridoxal 5'-phosphate stabilization loop (PS-loop) and the regulatory loop (R-loop), undergo a significant structural movement depending on the pyridoxal 5'-phosphate binding [Sagong 2017]; physiological function (lysine decarboxylase (LDC) is an important enzyme for maintenance of pH homeostasis and the biosynthesis of cadaverine. Most of bacteria utilize acid stress-induced lysine decarboxylase in the response to the environmental acid stress) [Sagong 2017]
Source tissue in Selenomonas ruminantium: cell culture (grown in chemically defined medium without Lys) [Kamio 1983]; cell culture (drastic descent of enzyme activity owing to degradation of LDC at entry into the stationary phase of cell growth) [Takatsuka 1999a]
Variants in Selenomonas ruminantium: A44V/G45T/V46P (the ratio of activity with L-Orn to activity with L-Lys is 1.0, compared to 0.69 for the wild-type enzyme) [Takatsuka 1999b]; A52C (the ratio of activity with L-Orn to activity with L-Lys is 1.2, compared to 0.69 for the wild-type enzyme) [Takatsuka 1999b]; A52C/P54D (the ratio of activity with L-Orn to activity with L-Lys is 2.6, compared to 0.69 for the wild-type enzyme) [Takatsuka 1999b]; A52C/P54D/T55S (the ratio of activity with L-Orn to activity with L-Lys is 2.7, compared to 0.69 for the wild-type enzyme) [Takatsuka 1999b]; M50V (the ratio of activity with L-Orn to activity with L-Lys is 0.64, compared to 0.69 for the wild-type enzyme) [Takatsuka 1999b]; M50V/A52C (the ratio of activity with L-Orn to activity with L-Lys is 1.9, compared to 0.69 for the wild-type enzyme) [Takatsuka 1999b]; M50V/A52C/P54D (the ratio of activity with L-Orn to activity with L-Lys is 2.4, compared to 0.69 for the wild-type enzyme) [Takatsuka 1999b]; M50V/A52C/P54D/T55S (the ratio of activity with L-Orn to activity with L-Lys is 4.0, compared to 0.69 for the wild-type enzyme) [Takatsuka 1999b]; P54D (the ratio of activity with L-Orn to activity with L-Lys is 1.8, compared to 0.69 for the wild-type enzyme) [Takatsuka 1999b]; P54D/T55S (the ratio of activity with L-Orn to activity with L-Lys is 1.8, compared to 0.69 for the wild-type enzyme) [Takatsuka 1999b]; T55S (the ratio of activity with L-Orn to activity with L-Lys is 0.66, compared to 0.69 for the wild-type enzyme) [Takatsuka 1999b]; A44V/G45T/V46P (the ratio of turnover number to Km-value obtained with L-Orn relative to that obtained with L-Lys as substrate is 2.0, compared to 0.83 for the wild-type enzyme) [Takatsuka 2000]; A44V/G45T/V46P/P54D (the ratio of turnover number to Km-value obtained with L-Orn relative to that obtained with L-Lys as substrate is 3.8, compared to 0.83 for the wild-type enzyme) [Takatsuka 2000]; A44V/G45T/V46P/P54D/S322A (the ratio of turnover number to Km-value obtained with L-Orn relative to that obtained with L-Lys as substrate is 58, compared to 0.83 for the wild-type enzyme) [Takatsuka 2000]; A44V/G45T/V46P/P54D/S322T/I326L (the ratio of turnover number to Km-value obtained with L-Orn relative to that obtained with L-Lys as substrate is 13, compared to 0.83 for the wild-type enzyme) [Takatsuka 2000]; A52C (the ratio of turnover number to Km-value obtained with L-Orn relative to that obtained with L-Lys as substrate is 1.0, compared to 0.83 for the wild-type enzyme) [Takatsuka 2000]
Variants in Selenomonas ruminantium: A52C/P54D (the ratio of turnover number to Km-value obtained with L-Orn relative to that obtained with L-Lys as substrate is 1.6, compared to 0.83 for the wild-type enzyme) [Takatsuka 2000]; G319W (the ratio of turnover number to Km-value obtained with L-Orn relative to that obtained with L-Lys as substrate is 3.9, compared to 0.83 for the wild-type enzyme) [Takatsuka 2000]; M50V/A52C/P54D/T55S (the ratio of turnover number to Km-value obtained with L-Orn relative to that obtained with L-Lys as substrate is 1.5, compared to 0.83 for the wild-type enzyme) [Takatsuka 2000]; P54D (the ratio of turnover number to Km-value obtained with L-Orn relative to that obtained with L-Lys as substrate is 2.2, compared to 0.83 for the wild-type enzyme) [Takatsuka 2000]; S322A (the ratio of turnover number to Km-value obtained with L-Orn relative to that obtained with L-Lys as substrate is 24, compared to 0.83 for the wild-type enzyme) [Takatsuka 2000]; S322T/I326L (the ratio of turnover number to Km-value obtained with L-Orn relative to that obtained with L-Lys as substrate is 13, compared to 0.83 for the wild-type enzyme) [Takatsuka 2000]; A225C/T302C (site-directed mutagenesis, due to high flexibility at the pyridoxal 5'-phosphate (PLP) binding site, use of the enzyme for cadaverine production requires continuous supplement of large amounts of PLP. In order to develop an LDC enzyme from Selenomonas ruminantium (SrLDC) with an enhanced affinity for PLP, an internal disulfide bond between Ala225 and Thr302 residues is introduced with a desire to retain the PLP binding site in a closed conformation. The SrLDCA225C/T302C mutant shows bound PLP, and exhibits 3fold enhanced PLP affinity compared with the wild-type SrLDC. The mutant also exhibits a dramatically enhanced LDC activity and cadaverine conversion particularly under no or low PLP concentrations. Introduction of the disulfide bond renders mutant SrLDC more resistant to high pH and temperature. The formation of the introduced disulfide bond and the maintenance of the PLP binding site in the closed conformation are confirmed by determination of the crystal structure of the mutant. Mutant structure determination and analysis, overview. The mutant shows increased affinity for pyridoxal 5'-phosphate and increased activity compared to wild-type) [Sagong 2017]; K2C/G227C (site-directed mutagenesis, the mutant shows reduced affinity for pyridoxal 5'-phosphate and reduced activity compared to wild-type) [Sagong 2017]
Variants in Selenomonas ruminantium: disulfide bond-mediated spatial reconstitution can be a platform technology for development of enzymes with enhanced pyridoxal 5'-phosphate affinity [Sagong 2017]
Subunits in Selenomonas ruminantium: dimer (2 * 44000, SDS-PAGE) [Kamio 1983]; dimer (2 * 42000, SDS-PAGE) [Takatsuka 1999a]; homodimer (2 * 44000, recombinant His-tagged enzyme, SDS-PAGE) [Sagong 2016, Sagong 2017]; SrLDC functions as a dimer and each monomer consists of two distinct domains, a pyridoxal 5'-phosphate-binding-barrel domain and a sheet domain. A shallow substrate-binding hole is formed at the interface between the sheet domains of two monomers [Sagong 2016]
Molecular weight in Selenomonas ruminantium: 44000 Da (2 * 44000, SDS-PAGE) [Kamio 1983]; 88000 Da (gel filtration) [Kamio 1983, Takatsuka 1999a]; 42000 Da (2 * 42000, SDS-PAGE) [Takatsuka 1999a]
pH optimum in Selenomonas ruminantium: 6 [Kamio 1983, Takatsuka 1999a]; 6 (assay at) [Sagong 2017]
pH range in Selenomonas ruminantium: 7-8 (pH 7.0: about 70% of maximal activity, pH 9.0: about 25% of maximal activity) [Kamio 1983]
Temperature optimum in Selenomonas ruminantium: 41 °C [Kamio 1983]; 45 °C [Takatsuka 1999a]; 37 °C (assay at) [Sagong 2017]
Temperature range in Selenomonas ruminantium: 30-41 °C (30°C: 38% of maximal activity, 37°C: 71% of maximal activity, 41°C: optimum) [Kamio 1983]
pI in Selenomonas ruminantium: 4.9 [Takatsuka 1999a]
pH stability in Selenomonas ruminantium: 5.5-8 (stable) [Takatsuka 1999a]
Thermal stability in Selenomonas ruminantium: 60 °C (pH 6.5, 0.1 mM pyridoxal 5'-phosphate, 30% loss of activity after 5 min. 90% loss of activity within 5 min, at pH 6.5 in absence of pyridoxal 5'-phosphate) [Kamio 1983]; 35 °C (30 min, 50% loss of activity without pyridoxal-5'-phosphate) [Takatsuka 1999a]; 50 °C (30 min, 50% loss of activity in presence of pyridoxal 5'-phosphate) [Takatsuka 1999a]
Storage in Selenomonas ruminantium: -80°C, stable for one month in presence of 20% glycerol, loss of activity within 2 weeks without glycerol [Takatsuka 1999a]
Crystal structure in Selenomonas ruminantium: purified recombinant His6-tagged enzyme, mixing 0.001 ml of 65 mg/ml protein in 40 mM Tris-HCl, pH 8.0, with 0.001 ml of reservoir solution, containing 28% w/v PEG 400, 0.1 M sodium citrate tribasic-citric acid, pH 6.0, and 0.2 M MgCl2, and equilibration against 0.5 ml of reservoir solution, 20°C, the apo-form II crystals of SrLDC are crystallized using a reservoir solution containing 1.15 M sodium citrate and 0.1 M sodium cacodylate, pH 5.0. The crystals of SrLDC complexed with PLP/cadaverine are crystallized using 50% PEG 200, 0.1 M sodium phosphate, pH 4.2, 0.2 M sodium chloride, and 5 mM PLP, followed by soaking in 10 mM L-lysine solution for 30 min, X-ray diffraction structure determination and analysis at 2.0-2.9 A resolution, molecular replacement with the structure of L/ODC from Vibrio vulnificus (VvL/ODC, PDB ID 2PLK) as search model, model building [Sagong 2016]; purified SrLDCA225C/T302C mutant, hanging drop vapour diffusion method, mixing of 0.001 ml of 65 mg/ml protein in 40 mM Tris-HCl, pH 8.0, with 0.001 ml of reservoir solution containing 1.4 M ammonium sulfate, 0.1 M sodium cacodylate, pH 6.5, and 0.2 M sodium chloride, and equilibration against 0.5 ml of reservoir solution, 20°C, X-ray diffraction structure determination and analysis at 1.8 A resolution, molecular replacement using the structure of refined SrLDC as a model, model building [Sagong 2017]
Cloning in Selenomonas ruminantium: gene Srldc, recombinant expression of His6-tagged enzyme in Escherichia coli strain BL21(DE3) [Sagong 2016, Sagong 2017]
Purification in Selenomonas ruminantium: recombinant His6-tagged enzyme from Escherichia coli strain BL21(DE3) by nickel affinity chromatography and gel filtration [Sagong 2016, Sagong 2017]
Application in Selenomonas ruminantium: synthesis (enzyme LDC plays a crucial role in the synthesis of cadaverine, an important industrial platform chemical. Cadaverine is utilized with a variety of applications such as the production of polyamides, polyurethanes, chelating agents, and additives) [Sagong 2017]
Names used in Selenomonas ruminantium: LDC [Takatsuka 1999a, Sagong 2016, Sagong 2017]; SrLDC [Sagong 2016, Sagong 2017]

Protein in Bacterium cadaveris: studied in [Soda 1971, Soda 1969, Battersby 1982, Berkowitz 1996, Teng 2011, Wang 2014]
Reaction and mechanism in Bacterium cadaveris: L-lysine = cadaverine + CO2 (reaction proceeds with retention of configuration at C-2, stereochemistry) [Battersby 1982]
Natural substrates and products in Bacterium cadaveris: L-lysine -> cadaverine + CO2 [Wang 2014]
Substrates and products in Bacterium cadaveris: delta-Hydroxylysine -> 1,5-Diamino-2-hydroxypentane + CO2 (at 35% of the activity with L-Lys) [Soda 1971, Soda 1969]; L-Lys -> Cadaverine + CO2 [Soda 1971, Soda 1969, Battersby 1982, Berkowitz 1996]; S-Aminoethyl-L-Cys -> 1-Amino-2-(S-aminoethyl)mercaptoethane + CO2 (at 49% of the activity with L-Lys) [Soda 1971, Soda 1969]; L-lysine -> cadaverine + CO2 (product: cadaverine is 1,5-pentanediamine) [Teng 2011]
Cofactors in Bacterium cadaveris: pyridoxal 5'-phosphate (contains 10 mol of pyridoxal 5'-phosphate per mol of enzyme) [Soda 1969]; pyridoxal 5'-phosphate [Teng 2011, Wang 2014]
Inhibitors (-) in Bacterium cadaveris: HgCl2 [Soda 1971]; hydroxylamine [Soda 1971]; iodoacetamide [Soda 1971]; PCMB (inhibition is eliminated by addition of 2-mercaptoethanol or glutathione, and pyridoxal 5'-phosphate) [Soda 1971]; Semicarbazide [Soda 1971]; 1,5-pentanediamine [Teng 2011]; L-Arg [Teng 2011]; at 30°C the presence of L-Arg has little effect on the activity of the enzyme [Teng 2011]; NaCl (about 65% residual activity at 1 M) [Teng 2011]; 2-ethylhexyl diphenyl phosphate [Wang 2014]; Acridine orange [Wang 2014]; cucurbit[7]uril (CB7) [Wang 2014]; guanosine 3'-diphosphate [Wang 2014]; guanosine 5'-diphosphate [Wang 2014]; inhibitory effect of organophosphate esters (OPEs) with aromatic, alkyl or chlorinated alkyl substituents on the activity of lysine decarboxylase (LDC) is assessed quantitatively with an economic and label-free fluorescence sensor and cell assay. Molecular docking analysis of the LDC/OPE complexes reveals that different binding modes contribute to the difference in their inhibitory effect. No inhibition by tris(2-ethylhexyl) phosphate, tributoxyethyl phosphate, tri-n-butyl phosphate, tri-n-propyl phosphate, triethyl phosphate, and trimethyl phosphate. In vivo cytotoxic effect of the compounds in Rattus norvegicus PC-12 cells, overview [Wang 2014]; tri(2-chloro-1-(chloromethyl)ethyl) phosphate [Wang 2014]; tri(2-chloroethyl) phosphate [Wang 2014]; tri-m-cresyl phosphate [Wang 2014]; triphenyl phosphate [Wang 2014]; tris(2-chloroisopropyl)phosphate [Wang 2014]
IC50 in Bacterium cadaveris: 600 mM for L-Arg (at 37°C, pH not specified in the publication) [Teng 2011]
KM in Bacterium cadaveris: 0.37 mM for L-Lys [Soda 1971, Soda 1969]; 4.5 mM for S-aminoethyl-L-Cys [Soda 1971, Soda 1969]
Specific activity in Bacterium cadaveris: 85.7 µmol/min/mg [Soda 1969]
Molecular weight in Bacterium cadaveris: 1000000 Da (equilibrium sedimentation) [Soda 1971, Soda 1969]
pH optimum in Bacterium cadaveris: 5.8 [Soda 1969]; 6 (assay at) [Wang 2014]
Temperature optimum in Bacterium cadaveris: 37 °C (assay at) [Wang 2014]
pH stability in Bacterium cadaveris: 5.3 (crystalline enzyme is stable) [Soda 1971]
Thermal stability in Bacterium cadaveris: 50 °C (alkaline pH, 5 min, labile) [Soda 1971]
Stability in Bacterium cadaveris: calcium alginate can completely entrap the enzyme while retaining activity and improving stability during operation and storage [Teng 2011]
Storage in Bacterium cadaveris: 4°C, 0.01 M potassium phosphate buffer, pH 6.2, 0.01 mM pyridoxal 5'-phosphate, stable for several weeks [Soda 1971]
Names used in Bacterium cadaveris: L-lysine decarboxylase [Teng 2011]; LDC [Teng 2011, Wang 2014]

Protein in Glycine max: studied in [Schoofs 1983, Kim 1998]; cultivar Sakai [Ohe 2009]
Substrates and products in Glycine max: L-Lys -> Cadaverine + CO2 [Schoofs 1983, Kim 1998, Ohe 2009]
Cofactors in Glycine max: pyridoxal 5'-phosphate [Ohe 2009]
Inhibitors (-) in Glycine max: alpha-Vinyllysine [Kim 1998]; Br- [Kim 1998]; CaCl2 [Kim 1998]; cadaverine [Kim 1998]; Cl- [Kim 1998]; F- [Kim 1998]; FeCl2 [Kim 1998]; H2PO4- [Kim 1998]; HPO42- [Kim 1998]; I- [Kim 1998]; KCl [Kim 1998]; LiCl [Kim 1998]; MnCl2 [Kim 1998]; NaCl [Kim 1998]; SO42- [Kim 1998]; alpha-difluoromethyl-lysine (LCD suicide inhibitor, 74% inhibition at 1 mM) [Ohe 2009]
KM in Glycine max: 1.17 mM for L-Lys [Kim 1998]; 1.71 mM for L-Lys [Kim 1998]
Specific activity in Glycine max: 17.8 µmol/min/mg [Kim 1998]
Source tissue in Glycine max: axis [Kim 1998]; hypocotyl [Ohe 2009]; no appreciable activity is detected in cotyledons and shoots [Ohe 2009]; root (lysine decarboxylase activity is mainly localized in the roots) [Ohe 2009]; seedling [Ohe 2009]
Subunits in Glycine max: monomer (1 * 95000, SDS-PAGE) [Kim 1998]
Molecular weight in Glycine max: 95000 Da (gel filtration) [Kim 1998]
pH optimum in Glycine max: 7.5 [Kim 1998]
Temperature optimum in Glycine max: 37 °C [Kim 1998]
Thermal stability in Glycine max: 65 °C (no activity detected after 10 min) [Kim 1998]
Storage in Glycine max: 0-4°C,50% loss of activity within 24 h [Kim 1998]
Names used in Glycine max: LDC [Ohe 2009]

Protein in Hafnia alvei: studied in [Beier 1987, Fecker 1986, Wang 2015]
Natural substrates and products in Hafnia alvei: L-lysine -> cadaverine + CO2 [Wang 2015]
Substrates and products in Hafnia alvei: L-Lys -> Cadaverine + CO2 [Beier 1987, Fecker 1986]
Cofactors in Hafnia alvei: pyridoxal 5'-phosphate (contains 1 mol of pyridoxal 5'-phosphate per mol of subunit) [Beier 1987]; pyridoxal 5'-phosphate [Wang 2015]
KM in Hafnia alvei: 1.7 mM for L-Lys [Beier 1987]; kinetic analysis of wild-type and mutant enzymes, overview [Wang 2015]; 3.23 mM for L-lysine (pH 6.0, 37°C, recombinant mutant E583G) [Wang 2015]; 4.93 mM for L-lysine (pH 6.0, 37°C, recombinant wild-type enzyme) [Wang 2015]
kcat in Hafnia alvei: 175 s-1 for L-Lys [Beier 1987]; 4.12 s-1 for L-lysine (pH 6.0, 37°C, recombinant wild-type enzyme) [Wang 2015]; 5.43 s-1 for L-lysine (pH 6.0, 37°C, recombinant mutant E583G) [Wang 2015]
kcat/KM in Hafnia alvei: 0.84 mM-1 s-1 for L-lysine (pH 6.0, 37°C, recombinant wild-type enzyme) [Wang 2015]; 1.68 mM-1 s-1 for L-lysine (pH 6.0, 37°C, recombinant mutant E583G) [Wang 2015]
Function in Hafnia alvei: the LDC monomer has a C-terminal domain (residues 564-715), that has a predominantly alpha-helical outer surface and an inner surface that consists of two sets of beta-sheets, and is very important. The C-terminal domain forms part of the entry channel into the active site of the enzyme. The amino acid change E583G changes a residue located in this channel with improving effects on enzyme activity [Wang 2015]
Variants in Hafnia alvei: E583G (site-directed mutagenesis, the mutant shows 1.32fold increased LDC activity and 1.48fold improved productivity of cadaverine compared to wild-type enzyme) [Wang 2015]; directed evolution of LDC and high-throughput mutant screening, mutant library construction using DNA shuffling or error-prone PCR (optimum concentrations of Mn2+ and Mg2+ are 5 and 0.2 mM, respectively). Three nucleotide mutations, A438G, G439T, and A1748G correspond to amino acid changes V147F and E583G [Wang 2015]; V147F (site-directed mutagenesis, the mutant shows increased LDC activity) [Wang 2015]; V147F/E583G (site-directed mutagenesis, the mutant shows 1.62fold increased LDC activity compared to wild-type enzyme) [Wang 2015]
Subunits in Hafnia alvei: ? * 80000, SDS-PAGE, under native conditions aggregation of up to 10 subunits [Beier 1987]
Molecular weight in Hafnia alvei: 80000 Da (? * 80000, SDS-PAGE, under native conditions aggregation of up to 10 subunits) [Beier 1987]; 422000 Da (pentameric enzyme form, native PAGE) [Beier 1987]; 545000 Da (heptameric enzyme form, gel filtration) [Beier 1987]; 761000 Da (decameric enzyme form, analytical ultracentrifugation at 6800 rpm) [Beier 1987]; 795700 Da (decameric enzyme form, analytical ultracentrifugation at 3600 rpm) [Beier 1987]; 1174000 Da (pentadecameric enzyme form, analytical ultracentrifugation at 2600 rpm) [Beier 1987]
pH optimum in Hafnia alvei: 6 (assay at) [Wang 2015]
Temperature optimum in Hafnia alvei: 37 °C (assay at) [Wang 2015]
Storage in Hafnia alvei: -20°C, crude extract, stable for months [Beier 1987]
Cloning in Hafnia alvei: expression in Escherichia coli [Fecker 1986]; gene ldc, recombinant expression of wild-type and mutant enzymes in Escherichia coli strain JM109/pTrc99a-ldc2-41 [Wang 2015]
Purification in Hafnia alvei: recombinant wild-type and mutant enzymes from Escherichia coli strain JM109 by three steps of hydrophobic interaction chromatography on two different resins, and dialysis [Wang 2015]
Names used in Hafnia alvei: LDC [Wang 2015]

Protein in Aliivibrio salmonicida: cadA (B6EKJ5) (i.e. Vibrio salmonicida) [Kou 2016]
Natural substrates and products in Aliivibrio salmonicida: L-lysine -> cadaverine + CO2 [Kou 2016]; when used for whole-cell biotransformation of L-lysine to cadaverine at pH 7.5, 37°C, recombinant AsLdc in Escherichia coli cells completes the transformation within 7 h [Kou 2016]
Substrates and products in Aliivibrio salmonicida: L-lysine -> cadaverine + CO2 (100% conversion by the recombinant enzyme at pH 7.5) [Kou 2016]
Cofactors in Aliivibrio salmonicida: pyridoxal 5'-phosphate [Kou 2016]
Inhibitors (-) in Aliivibrio salmonicida: cadaverine (competitive inhibition mechanism, 90% inhibition at 10 mM) [Kou 2016]
Ki in Aliivibrio salmonicida: 0.46 mM for cadaverine (recombinant enzyme, pH 7.5, 37°C) [Kou 2016]
KM in Aliivibrio salmonicida: 0.92 mM for L-lysine (recombinant enzyme, pH 7.5, 37°C) [Kou 2016]
Specific activity in Aliivibrio salmonicida: 94.1 µmol/min/mg (purified recombinant enzyme, pH 8.5, 37°C, substrate L-lysine) [Kou 2016]; 205.1 µmol/min/mg (purified recombinant enzyme, pH 7.5, 37°C, substrate L-lysine) [Kou 2016]
Variants in Aliivibrio salmonicida: when used for whole-cell biotransformation of L-lysine to cadaverine at pH 7.5, 37°C, recombinant AsLdc in Escherichia coli cells completes the transformation within 7 h, method optimiztaion and comprisons, overview [Kou 2016]
Subunits in Aliivibrio salmonicida: decamer [Kou 2016]; dimer [Kou 2016]; a mixture of dimers (about 158 kDa) and decamers (about 780 kDa) is present for the enzyme at pH 7.5. Decamers are dominant for AsLdc, dependent on the pH: the highest proportion of decamer for AsLdc (78%) is observed at pH 7.5, while it is reduced to 30% and 57% at pH 5.0 and pH 8.5, respectively [Kou 2016]
Molecular weight in Aliivibrio salmonicida: 158000 Da (dimeric enzyme, native PAGE) [Kou 2016]; 780000 Da (decameric enzyme, native PAGE) [Kou 2016]
pH optimum in Aliivibrio salmonicida: 7.5 [Kou 2016]
pH range in Aliivibrio salmonicida: 5-8.5 (high activity within this range) [Kou 2016]
Temperature optimum in Aliivibrio salmonicida: 50 °C [Kou 2016]
pH stability in Aliivibrio salmonicida: 8.5 (purified recombinant enzyme AsLdc, 10 h, 37°C, residual activity is 71%) [Kou 2016]
Thermal stability in Aliivibrio salmonicida: 37 °C (purified recombinant enzyme AsLdc, 12 h, pH 7.5, residual activity is 96.3%) [Kou 2016]; 50 °C (purified recombinant enzyme AsLdc, 12 h, pH 7.5, residual activity is 75.2%) [Kou 2016]; 79 °C (Tm of recombinant enzyme AsLdc) [Kou 2016]; 80 °C (purified recombinant enzyme AsLdc, 12 h, pH 7.5, residual activity is about 50%) [Kou 2016]
Cloning in Aliivibrio salmonicida: gene cadA, DNA and amino acid sequence determination and analysis, recombinant expression of C-terminally His-tagged enzyme in Escherichia coli strain BL21(DE3) [Kou 2016]
Purification in Aliivibrio salmonicida: recombinant His-tagged enzyme from Escherichia coli strain BL21(DE3) by nickel affinity chromatography and ultrafiltration [Kou 2016]
Application in Aliivibrio salmonicida: synthesis (enzyme AsLdc has a high potential for the industrial production of cadaverine) [Kou 2016]
Names used in Aliivibrio salmonicida: AsLdc [Kou 2016]; CadA [Kou 2016]; LDC [Kou 2016]; VSAL_I2491 [Kou 2016]

References:
[Beier 1987] Beier, H.; Fecker, L.F.; Berlin, J. Lysine decarboxylase from Hafnia alvei: purification, molecular data and preparation of polyclonal antibodies (1987), Z. Naturforsch. C, 42, 1307-1312.
[Fecker 1986] Fecker, L.F.; Beier, H.; Berlin, J. Cloning and characterization of a lysine decarboxylase gene from Hafnia alvei (1986), Mol. Gen. Genet., 203, 177-184.
[Schoofs 1983] Schoofs, G.; Teichmann, S.; Hartmann, T.; Wink, M. Lysine decarboxylase in plants and its integration in quinolizidine alkaloid biosynthesis (1983), Phytochemistry, 22, 65-69.
[Kamio 1983] Kamio, Y.; Terawaki, Y. Purification and properties of Selenomonas ruminantium lysine decarboxylase (1983), J. Bacteriol., 153, 658-664.
[Soda 1971] Soda, K.; Moriguchi, M. L-Lysine decarboxylase (Bacterium cadaveris) (1971), Methods Enzymol., 17B, 677-681.
[Soda 1969] Soda, K.; Moriguchi, M. Crystalline lysine decarboxylase (1969), Biochem. Biophys. Res. Commun., 34, 34-39.
[Battersby 1982] Battersby, A.R.; Murphy, R.; Staunton, J. Studies of enzyme-mediated reactions. Part 14. Stereochemical course of the formation of cadaverine by decarboxylation of (2S)-lysine with lysine decarboxylase (E.C. 4.1.1.18) from Bacillus cadaveris (1982), J. Chem. Soc. Perkin Trans. I, 1982, 449-453.
[Kim 1998] Kim, H.S.; Kim, B.H.; Cho, Y.D. Purification and characterization of monomeric lysine decarboxylase from soybean (Glycine max) axes (1998), Arch. Biochem. Biophys., 354, 40-46.
[Berkowitz 1996] Berkowitz, D.B.; Jahng, W.J.; Pedersen, M.L. ?-VINYLLYSINE AND ?-VINYLARGININE ARE TIME-DEPENDENT INHIBITORS OF THEIR COGNATE DECARBOXYLASES. (1996), Bioorg. Med. Chem. Lett., 6, 2151-2156.
[Takatsuka 1999a] Takatsuka, Y.; Onoda, M.; Sugiyama, T.; Muramoto, K.; Tomita, T.; Kamio, Y. Novel characteristics of Selenomonas ruminantium lysine decarboxylase capable of decarboxylating both L-lysine and L-ornithine (1999), Biosci. Biotechnol. Biochem., 63, 1063-1069.
[Takatsuka 1999b] Takatsuka, Y.; Tomita, T.; Kamio, Y. Identification of the amino acid residues conferring substrate specificity upon Selenomonas ruminantium lysine decarboxylase (1999), Biosci. Biotechnol. Biochem., 63, 1843-1846.
[Takatsuka 2000] Takatsuka, Y.; Yamaguchi, Y.; Ono, M.; Kamio, Y. Gene cloning and molecular characterization of lysine decarboxylase from Selenomonas ruminantium delineate its evolutionary relationship to ornithine decarboxylases from eukaryotes (2000), J. Bacteriol., 182, 6732-6741.
[Ohe 2009] Ohe, M.; Scoccianti, V.; Bagni, N.; Tassoni, A.; Matsuzaki, S. Putative occurrence of lysine decarboxylase isoforms in soybean (Glycine max) seedlings (2009), Amino Acids, 36, 65-70.
[Teng 2011] Teng, Y.; Scott, E.; Van Zeeland, A.; Sanders, J. The use of L-lysine decarboxylase as a means to separate amino acids by electrodialysis (2011), Green Chem., 13, 624-630.
[Wang 2014] Wang, S.; Wan, B.; Zhang, L.; Yang, Y.; Guo, L.H. In vitro inhibition of lysine decarboxylase activity by organophosphate esters (2014), Biochem. Pharmacol., 92, 506-516 .
[Wang 2015] Wang, C.; Zhang, K.; Zhongjun, C.; Cai, H.; Honggui, W.; Ouyang, P. Directed evolution and mutagenesis of lysine decarboxylase from Hafnia alvei AS1.1009 to improve its activity toward efficient cadaverine production (2015), Biotechnol. Bioprocess Eng., 20, 439-446 .
[Kou 2016] Kou, F.; Zhao, J.; Liu, J.; Shen, J.; Ye, Q.; Zheng, P.; Li, Z.; Sun, J.; Ma, Y. Characterization of a new lysine decarboxylase from Aliivibrio salmonicida for cadaverine production at alkaline pH (2016), J. Mol. Catal. B, 133, S88-S94 .
[Sagong 2016] Sagong, H.Y.; Son, H.F.; Kim, S.; Kim, Y.H.; Kim, I.K.; Kim, K.J. Crystal structure and pyridoxal 5-phosphate binding property of lysine decarboxylase from Selenomonas ruminantium (2016), PLoS ONE, 11, e0166667 .
[Sagong 2017] Sagong, H.Y.; Kim, K.J. Lysine decarboxylase with an enhanced affinity for pyridoxal 5-phosphate by disulfide bond-mediated spatial reconstitution (2017), PLoS ONE, 12, e0170163 .